gallate biosynthesis

Source: MetaCyc pathway diagram

Processes:
1. 3-dehydroquinate <=> 3-dehydroshikimate + H2O
   catalysed by: AroD (inhibited by diethylpyrocarbonate, succinate, chloride, acetate, sodium tetrahydridoborate, 3-dehydroquinate); shikimate dehydrogenase [chloroplast]; AroC; QuiB; AroD; AroQ; periplasmic dehydroquinate dehydratase; QsuC; pentafunctional AROM polypeptide
2. 3-dehydroshikimate + NADP+ => NADPH + H+ + 3,5-didehydroshikimate
   catalysed by: shikimate dehydrogenase [chloroplast]
3. 3,5-didehydroshikimate => gallate

Identifier: PWY-6707
